peptidylprolyl isomerase
Rhea reaction RHEA:16237 (part 4 of 4)

Enzyme classification: EC 5.2.1.8, peptidylprolyl isomerase
Equation: [protein]-peptidylproline (omega=180) = [protein]-peptidylproline (omega=0)
Left side:
- [protein]-peptidylproline (omega=180): GENERIC:10748; reactive part peptidylproline (omega=180) residue (CHEBI:83834)
Right side:
- [protein]-peptidylproline (omega=0): GENERIC:10747; reactive part peptidylproline (omega=0) residue (CHEBI:83833)
Reaction SMILES (left to right): *C(=O)[C@@H]1CCCN1C(*)=O>>*C(=O)[C@@H]1CCCN1C(*)=O
Status: approved, chemically balanced.
Gene Ontology function: GO:0003755 peptidyl-prolyl cis-trans isomerase activity
Cross-references: EcoCyc PEPTIDYLPROLYL-ISOMERASE-RXN; MetaCyc PEPTIDYLPROLYL-ISOMERASE-RXN; KEGG R04273

- Rhizorhabdus wittichii (strain DSM 6014 / CCUG 31198 / JCM 15750 / NBRC 105917 / EY 4224 / RW1) (Sphingomonas wittichii): tig, Trigger factor (A5V3U6; by sequence model)
- Rhodobacter capsulatus (strain ATCC BAA-309 / NBRC 16581 / SB1003): tig, Trigger factor (O68129)
- Rhodococcus erythropolis (strain PR4 / NBRC 100887): tig, Trigger factor (C1A1N9; by sequence model)
- Rhodococcus jostii (strain RHA1): tig, Trigger factor (Q0SGY9; by sequence model)
- Rhodococcus opacus (strain B4): tig, Trigger factor (C1AVQ6; by sequence model)
- Rhodopirellula baltica (strain DSM 10527 / NCIMB 13988 / SH1): tig, Trigger factor (Q7URG5; by sequence model)
- Rhodopseudomonas palustris (strain ATCC BAA-98 / CGA009): tig, Trigger factor (Q6N5L2; by sequence model)
- Rhodopseudomonas palustris (strain BisA53): tig, Trigger factor (Q07NN7; by sequence model)
- Rhodopseudomonas palustris (strain BisB18): tig, Trigger factor (Q215J3; by sequence model)
- Rhodopseudomonas palustris (strain BisB5): tig, Trigger factor (Q135W6; by sequence model)
- Rhodopseudomonas palustris (strain HaA2): tig, Trigger factor (Q2IWZ5; by sequence model)
- Rhodopseudomonas palustris (strain TIE-1): tig, Trigger factor (B3Q7P6; by sequence model)
- Rhodospirillum centenum (strain ATCC 51521 / SW): tig, Trigger factor (B6ISY8; by sequence model)
- Rhodospirillum rubrum (strain ATCC 11170 / ATH 1.1.1 / DSM 467 / LMG 4362 / NCIMB 8255 / S1): tig, Trigger factor (Q2RU46; by sequence model)
- Rickettsia africae (strain ESF-5): tig, Trigger factor (C3PLX7; by sequence model)
- Rickettsia akari (strain Hartford): tig, Trigger factor (A8GQ54; by sequence model)
- Rickettsia bellii (strain OSU 85-389): tig, Trigger factor (A8GUQ0; by sequence model)
- Rickettsia bellii (strain RML369-C): tig, Trigger factor (Q1RGS0; by sequence model); plp, Parvulin-like PPIase (Q1RI35); RBE_0327, Putative peptidyl-prolyl cis-trans isomerase RBE_0327 (Q1RJQ6)
- Rickettsia canadensis (strain McKiel): tig, Trigger factor (A8F062; by sequence model)
- Rickettsia conorii (strain ATCC VR-613 / Malish 7): tig, Trigger factor (Q92G20; by sequence model); plp, Parvulin-like PPIase (Q92H91); RC0542, Putative peptidyl-prolyl cis-trans isomerase RC0542 (Q92I78)
- Rickettsia felis (strain ATCC VR-1525 / URRWXCal2) (Rickettsia azadi): tig, Trigger factor (Q4UJV2; by sequence model); plp, Parvulin-like PPIase (Q4UKY0); RF_0616, Putative peptidyl-prolyl cis-trans isomerase RF_0616 (Q4ULV6)
- Rickettsia massiliae (strain Mtu5): tig, Trigger factor (A8F2Y2; by sequence model)
- Rickettsia peacockii (strain Rustic): tig, Trigger factor (C4K233; by sequence model)
- Rickettsia prowazekii (strain Madrid E): tig, Trigger factor (Q9ZCB7); plp, Parvulin-like PPIase (Q9ZCX6); RP395, Putative peptidyl-prolyl cis-trans isomerase RP395 (Q9ZDD6)
- Rickettsia rickettsii (strain Iowa): tig, Trigger factor (B0BVJ0; by sequence model)
- Rickettsia rickettsii (strain Sheila Smith): tig, Trigger factor (A8GTZ8; by sequence model)
- Rickettsia typhi (strain ATCC VR-144 / Wilmington): tig, Trigger factor (Q68VS2; by sequence model); plp, Parvulin-like PPIase (Q68WG0); RT0383, Putative peptidyl-prolyl cis-trans isomerase RT0383 (Q68WY2)
- Rippkaea orientalis (strain PCC 8801 / RF-1) (Cyanothece sp. (strain PCC 8801)): tig, Trigger factor (B7JW76; by sequence model)
- Roseiflexus sp. (strain RS-1): tig, Trigger factor (A5UZG3; by sequence model)
- Roseobacter denitrificans (strain ATCC 33942 / OCh 114) (Erythrobacter sp. (strain OCh 114)) (Roseobacter denitrificans): tig, Trigger factor (Q164N1; by sequence model)
- Rubrobacter xylanophilus (strain DSM 9941 / JCM 11954 / NBRC 16129 / PRD-1): tig, Trigger factor (Q1AVS8; by sequence model)
- Ruegeria pomeroyi (strain ATCC 700808 / DSM 15171 / DSS-3) (Silicibacter pomeroyi): tig, Trigger factor (Q5LR43; by sequence model)
- Ruegeria sp. (strain TM1040) (Silicibacter sp.): tig, Trigger factor (Q1GHV0; by sequence model)
- Ruminiclostridium cellulolyticum (strain ATCC 35319 / DSM 5812 / JCM 6584 / H10) (Clostridium cellulolyticum): tig, Trigger factor (B8I8F4; by sequence model)
- Ruthia magnifica subsp. Calyptogena magnifica: tig, Trigger factor (A1AVN5; by sequence model)
- Saccharophagus degradans (strain 2-40 / ATCC 43961 / DSM 17024): tig, Trigger factor (Q21KB0; by sequence model); surA, Chaperone SurA (Q21MS8; by sequence model)
- Saccharopolyspora erythraea (strain ATCC 11635 / DSM 40517 / JCM 4748 / NBRC 13426 / NCIMB 8594 / NRRL 2338): tig, Trigger factor (A4F9F6; by sequence model)
- Saguinus oedipus (Cotton-top tamarin) (Oedipomidas oedipus): PPIA, Peptidyl-prolyl cis-trans isomerase A (Q0ZQK3; by similarity); FKBP5, Peptidyl-prolyl cis-trans isomerase FKBP5 (Q9XSI2; by similarity)
- Saimiri boliviensis boliviensis (Bolivian squirrel monkey): FKBP5, Peptidyl-prolyl cis-trans isomerase FKBP5 (Q9XSH5; by similarity)
- Salinibacter ruber (strain DSM 13855 / M31): tig, Trigger factor (Q2RZ60; by sequence model)
- Salinispora arenicola (strain CNS-205): tig, Trigger factor (A8M1L0; by sequence model)
- Salmonella agona (strain SL483): tig, Trigger factor (B5EXI7; by sequence model)
- Salmonella arizonae (strain ATCC BAA-731 / CDC346-86 / RSK2980): tig, Trigger factor (A9MM24; by sequence model)
- Salmonella choleraesuis (strain SC-B67): tig, Trigger factor (Q57SB6; by sequence model); surA, Chaperone SurA (Q57TG8; by sequence model)
- Salmonella dublin (strain CT_02021853): tig, Trigger factor (B5FKV2; by sequence model)
- Salmonella enteritidis PT4 (strain P125109): tig, Trigger factor (B5QTJ5; by sequence model)
- Salmonella gallinarum (strain 287/91 / NCTC 13346): tig, Trigger factor (B5R6U8; by sequence model)
- Salmonella heidelberg (strain SL476): tig, Trigger factor (B4T9E2; by sequence model)
- Salmonella newport (strain SL254): tig, Trigger factor (B4SWU0; by sequence model)
- Salmonella paratyphi A (strain AKU_12601): tig, Trigger factor (B5BD84; by sequence model)
- Salmonella paratyphi A (strain ATCC 9150 / SARB42): surA, Chaperone SurA (Q5PDE6; by sequence model); tig, Trigger factor (Q5PFN3; by sequence model)
- Salmonella paratyphi B (strain ATCC BAA-1250 / SPB7): tig, Trigger factor (A9MWX9; by sequence model)
- Salmonella paratyphi C (strain RKS4594): tig, Trigger factor (C0Q7X2; by sequence model)
- Salmonella schwarzengrund (strain CVM19633): tig, Trigger factor (B4TMC5; by sequence model)
- Salmonella typhi: ppiC, Peptidyl-prolyl cis-trans isomerase C (P0A266); tig, Trigger factor (P66933; by sequence model); surA, Chaperone SurA (Q8XEV3; by sequence model)
- Salmonella typhimurium (strain LT2 / SGSC1412 / ATCC 700720): ppiC, Peptidyl-prolyl cis-trans isomerase C (P0A265); ppiA, Peptidyl-prolyl cis-trans isomerase A (P20753); tig, Trigger factor (P66932; by sequence model); surA, Chaperone SurA (Q7CR87; by sequence model)
- Schistosoma japonicum (Blood fluke): Peptidyl-prolyl cis-trans isomerase E (Q26516); Peptidyl-prolyl cis-trans isomerase B (Q27774)
- Schistosoma mansoni (Blood fluke): Peptidyl-prolyl cis-trans isomerase E (Q26548); CYP, Peptidyl-prolyl cis-trans isomerase B (Q26551); Peptidyl-prolyl cis-trans isomerase (Q26565)
- Serratia proteamaculans (strain 568): tig, Trigger factor (A8GAQ8; by sequence model)
- Shewanella amazonensis (strain ATCC BAA-1098 / SB2B): tig, Trigger factor (A1S4X4; by sequence model)
- Shewanella baltica (strain OS155 / ATCC BAA-1091): tig, Trigger factor (A3D304; by sequence model)
- Shewanella baltica (strain OS185): tig, Trigger factor (A6WLQ0; by sequence model)
- Shewanella baltica (strain OS195): tig, Trigger factor (A9KWH6; by sequence model)
- Shewanella baltica (strain OS223): tig, Trigger factor (B8E5F0; by sequence model)
- Shewanella denitrificans (strain OS217 / ATCC BAA-1090 / DSM 15013): surA, Chaperone SurA (Q12K61; by sequence model); tig, Trigger factor (Q12LA0; by sequence model)
- Shewanella frigidimarina (strain NCIMB 400): surA, Chaperone SurA (Q07YK0; by sequence model); tig, Trigger factor (Q07ZX7; by sequence model)
- Shewanella halifaxensis (strain HAW-EB4): tig, Trigger factor (B0TLV0; by sequence model)
- Shewanella loihica (strain ATCC BAA-1088 / PV-4): tig, Trigger factor (A3QFX7; by sequence model)
- Shewanella oneidensis (strain ATCC 700550 / JCM 31522 / CIP 106686 / LMG 19005 / NCIMB 14063 / MR-1): surA, Chaperone SurA (Q8EB95; by sequence model); tig, Trigger factor (Q8EG20; by sequence model)
- Shewanella pealeana (strain ATCC 700345 / ANG-SQ1): tig, Trigger factor (A8H615; by sequence model)
- Shewanella putrefaciens (strain CN-32 / ATCC BAA-453): tig, Trigger factor (A4Y5I1; by sequence model)
- Shewanella sediminis (strain HAW-EB3): tig, Trigger factor (A8FTH8; by sequence model)
- Shewanella sp. (strain ANA-3): tig, Trigger factor (A0KYM0; by sequence model)
- Shewanella sp. (strain MR-4): tig, Trigger factor (Q0HHA0; by sequence model); surA, Chaperone SurA (Q0HLT0; by sequence model)
- Shewanella sp. (strain MR-7): surA, Chaperone SurA (Q0HS08; by sequence model); tig, Trigger factor (Q0HTK6; by sequence model)
- Shewanella sp. (strain W3-18-1): tig, Trigger factor (A1RL90; by sequence model)
- Shewanella woodyi (strain ATCC 51908 / MS32): tig, Trigger factor (B1KLT8; by sequence model)
- Shigella boydii serotype 18 (strain CDC 3083-94 / BS512): tig, Trigger factor (B2U4P1; by sequence model)
- Shigella boydii serotype 4 (strain Sb227): tig, Trigger factor (Q325G5; by sequence model); surA, Chaperone SurA (Q326I0; by sequence model)
- Shigella dysenteriae serotype 1 (strain Sd197): tig, Trigger factor (Q32JJ2; by sequence model); surA, Chaperone SurA (Q32K41; by sequence model)
- Shigella flexneri: tig, Trigger factor (P0A852); slyD, FKBP-type peptidyl-prolyl cis-trans isomerase SlyD (P0A9L2); fklB, FKBP-type 22 kDa peptidyl-prolyl cis-trans isomerase (P0A9L4); surA, Chaperone SurA (P0ABZ9; by sequence model); fkpB, FKBP-type 16 kDa peptidyl-prolyl cis-trans isomerase (P0AEM3)
- Shigella flexneri serotype 5b (strain 8401): tig, Trigger factor (Q0T7E7; by sequence model)
- Shigella sonnei (strain Ss046): tig, Trigger factor (Q3Z4W7; by sequence model); surA, Chaperone SurA (Q3Z5V6; by sequence model)
- Shouchella clausii (strain KSM-K16) (Alkalihalobacillus clausii): tig, Trigger factor (Q5WEN8; by sequence model)
- Sinorhizobium fredii (strain NBRC 101917 / NGR234): tig, Trigger factor (C3MBV9; by sequence model)
- Sinorhizobium medicae (strain WSM419) (Ensifer medicae): tig, Trigger factor (A6U8Q2; by sequence model)
- Sodalis glossinidius (strain morsitans): tig, Trigger factor (Q2NV80; by sequence model); surA, Chaperone SurA (Q2NVX4; by sequence model)
- Solibacter usitatus (strain Ellin6076): tig, Trigger factor (Q026Q4; by sequence model)
- Solidesulfovibrio magneticus (strain ATCC 700980 / DSM 13731 / RS-1) (Desulfovibrio magneticus): tig, Trigger factor (C4XH04; by sequence model)
- Sphingopyxis alaskensis (strain DSM 13593 / LMG 18877 / RB2256) (Sphingomonas alaskensis): tig, Trigger factor (Q1GUW1; by sequence model)
- Spinacia oleracea (Spinach): TLP40, Peptidyl-prolyl cis-trans isomerase, chloroplastic (O49939); Peptidyl-prolyl cis-trans isomerase TLP20, chloroplastic (P82536); Probable FKBP-type peptidyl-prolyl cis-trans isomerase 2, chloroplastic (P83061; by similarity)
- Spodoptera frugiperda (Fall armyworm): FKBP46, 46 kDa FK506-binding nuclear protein (Q26486)
- Staphylococcus aureus (strain COL): prsA, Foldase protein PrsA (Q5HET4; by sequence model); tig, Trigger factor (Q5HF97; by sequence model); SACOL0957, Putative peptidyl-prolyl cis-trans isomerase (Q5HHD1)
- Staphylococcus aureus (strain JH1): tig, Trigger factor (A6U2E3; by sequence model); prsA, Foldase protein PrsA (A6U2U4; by sequence model)
- Staphylococcus aureus (strain JH9): tig, Trigger factor (A5ITK0; by sequence model)
- Staphylococcus aureus (strain MRSA252): prsA, Foldase protein PrsA (Q6GFL5; by sequence model); tig, Trigger factor (Q6GG30; by sequence model); SAR0916, Putative peptidyl-prolyl cis-trans isomerase (Q6GID4)
- Staphylococcus aureus (strain MSSA476): prsA, Foldase protein PrsA (Q6G894; by sequence model); tig, Trigger factor (Q6G8Q0; by sequence model); SAS0824, Putative peptidyl-prolyl cis-trans isomerase (Q6GAX2)
- Staphylococcus aureus (strain MW2): prsA, Foldase protein PrsA (P60749; by sequence model); tig, Trigger factor (P66935; by sequence model); MW0836, Putative peptidyl-prolyl cis-trans isomerase (Q7A1C0)
- Staphylococcus aureus (strain Mu3 / ATCC 700698): tig, Trigger factor (A7X397; by sequence model); prsA, Foldase protein PrsA (A7X3U8; by sequence model)
- Staphylococcus aureus (strain Mu50 / ATCC 700699): prsA, Foldase protein PrsA (P60747; by sequence model); tig, Trigger factor (P66934; by sequence model); SAV0954, Putative peptidyl-prolyl cis-trans isomerase (Q99VD4)
- Staphylococcus aureus (strain N315): prsA, Foldase protein PrsA (P60748; by sequence model); tig, Trigger factor (P99080; by sequence model); SA0815, Putative peptidyl-prolyl cis-trans isomerase (Q7A6I1)
- Staphylococcus aureus (strain NCTC 8325 / PS 47): tig, Trigger factor (Q2FXQ6; by sequence model); SAOUHSC_00891, Putative peptidyl-prolyl cis-trans isomerase (Q2FZU9); prsA, Foldase protein PrsA (Q2G2S6; by sequence model)
- Staphylococcus aureus (strain Newman): tig, Trigger factor (A6QHK9; by sequence model); prsA, Foldase protein PrsA (A6QI23; by sequence model)
- Staphylococcus aureus (strain USA300 / TCH1516): prsA, Foldase protein PrsA (A8YY10; by sequence model); tig, Trigger factor (A8Z2J6; by sequence model)
- Staphylococcus aureus (strain USA300): prsA, Foldase protein PrsA (Q2FFQ5; by sequence model); tig, Trigger factor (Q2FG61; by sequence model); SAUSA300_0857, Putative peptidyl-prolyl cis-trans isomerase (Q2FIC1)
- Staphylococcus aureus (strain bovine RF122 / ET3-1): tig, Trigger factor (Q2YTB4; by sequence model); prsA, Foldase protein PrsA (Q2YTZ6; by sequence model); SAB0821, Putative peptidyl-prolyl cis-trans isomerase (Q2YWT2)
- Staphylococcus carnosus (strain TM300): tig, Trigger factor (B9DNC1; by sequence model)
- Staphylococcus epidermidis (strain ATCC 12228 / FDA PCI 1200): prsA, Foldase protein PrsA (Q8CNR4; by sequence model); tig, Trigger factor (Q8CNY4; by sequence model); SE_0648, Putative peptidyl-prolyl cis-trans isomerase (Q8CT84)
- Staphylococcus epidermidis (strain ATCC 35984 / DSM 28319 / BCRC 17069 / CCUG 31568 / BM 3577 / RP62A): prsA, Foldase protein PrsA (Q5HN96; by sequence model); tig, Trigger factor (Q5HNM8; by sequence model); SERP0540, Putative peptidyl-prolyl cis-trans isomerase (Q5HQK8)
- Staphylococcus haemolyticus (strain JCSC1435): SH1997, Putative peptidyl-prolyl cis-trans isomerase (Q4L4W9); tig, Trigger factor (Q4L716; by sequence model)
- Staphylococcus saprophyticus subsp. saprophyticus (strain ATCC 15305 / DSM 20229 / NCIMB 8711 / NCTC 7292 / S-41): SSP1821, Putative peptidyl-prolyl cis-trans isomerase (Q49W93); tig, Trigger factor (Q49YA7; by sequence model)
- Stenotrophomonas maltophilia (strain K279a): tig, Trigger factor (B2FQR1; by sequence model)
- Stenotrophomonas maltophilia (strain R551-3): tig, Trigger factor (B4SLN0; by sequence model)
- Streptococcus agalactiae serotype III (strain NEM316): prsA, Foldase protein PrsA (Q8E602; by sequence model); tig, Trigger factor (Q8E7Q0; by sequence model)
- Streptococcus agalactiae serotype Ia (strain ATCC 27591 / A909 / CDC SS700): prsA, Foldase protein PrsA (Q3K1P9; by sequence model); tig, Trigger factor (Q3K3S4; by sequence model)
- Streptococcus agalactiae serotype V (strain ATCC BAA-611 / 2603 V/R): prsA, Foldase protein PrsA (Q8E0C6; by sequence model); tig, Trigger factor (Q8E292; by sequence model)
- Streptococcus equi subsp. equi (strain 4047): tig, Trigger factor (C0M8K8; by sequence model); prsA, Foldase protein PrsA (C0M9L5; by sequence model)
- Streptococcus equi subsp. zooepidemicus (strain H70): prsA, Foldase protein PrsA (C0MCT3; by sequence model); tig, Trigger factor (C0MFQ7; by sequence model)
- Streptococcus equi subsp. zooepidemicus (strain MGCS10565): prsA, Foldase protein PrsA (B4U214; by sequence model); tig, Trigger factor (B4U4Y3; by sequence model)
- Streptococcus gordonii (strain Challis / ATCC 35105 / BCRC 15272 / CH1 / DL1 / V288): tig, Trigger factor (A8AVB8; by sequence model); prsA, Foldase protein PrsA (A8AYJ0; by sequence model)
- Streptococcus mutans serotype c (strain ATCC 700610 / UA159): prsA, Foldase protein PrsA (Q8CVC6; by sequence model); tig, Trigger factor (Q8CWZ6; by sequence model)
- Streptococcus pneumoniae (strain 70585): tig, Trigger factor (C1C5D8; by sequence model); prsA, Foldase protein PrsA (C1C6V8; by sequence model)
- Streptococcus pneumoniae (strain ATCC 700669 / Spain 23F-1): tig, Trigger factor (B8ZLG8; by sequence model); prsA, Foldase protein PrsA (B8ZPD9; by sequence model)
- Streptococcus pneumoniae (strain ATCC BAA-255 / R6): prsA, Foldase protein PrsA (Q8DQ24; by sequence model); tig, Trigger factor (Q8DR29; by sequence model)
- Streptococcus pneumoniae (strain CGSP14): tig, Trigger factor (B2ILU5; by sequence model); prsA, Foldase protein PrsA (B2IPD4; by sequence model)
- Streptococcus pneumoniae (strain Hungary19A-6): tig, Trigger factor (B1I9J5; by sequence model); prsA, Foldase protein PrsA (B1IBE1; by sequence model)
- Streptococcus pneumoniae (strain JJA): tig, Trigger factor (C1CCG7; by sequence model); prsA, Foldase protein PrsA (C1CDX6; by sequence model)
- Streptococcus pneumoniae (strain P1031): tig, Trigger factor (C1CIQ2; by sequence model); prsA, Foldase protein PrsA (C1CK62; by sequence model)
- Streptococcus pneumoniae (strain Taiwan19F-14): tig, Trigger factor (C1CPR1; by sequence model); prsA, Foldase protein PrsA (C1CRR9; by sequence model)
- Streptococcus pneumoniae serotype 19F (strain G54): tig, Trigger factor (B5E7E2; by sequence model)
- Streptococcus pneumoniae serotype 2 (strain D39 / NCTC 7466): prsA, Foldase protein PrsA (Q04KU8; by sequence model); tig, Trigger factor (Q04M73; by sequence model)
- Streptococcus pneumoniae serotype 4 (strain ATCC BAA-334 / TIGR4): prsA, Foldase protein PrsA (Q97R51; by sequence model); tig, Trigger factor (Q97SG9; by sequence model)
- Streptococcus pyogenes serotype M1: tig, Trigger factor (P0C0E1); prsA1, Foldase protein PrsA 1 (P60811); prsA2, Foldase protein PrsA 2 (P60812)
- Streptococcus pyogenes serotype M12 (strain MGAS9429): tig, Trigger factor (Q1JK21; by sequence model)
- Streptococcus pyogenes serotype M18 (strain MGAS8232): prsA2, Foldase protein PrsA 2 (P60813); tig, Trigger factor (Q8NZF6; by sequence model); prsA1, Foldase protein PrsA 1 (Q8P0E5)
- Streptococcus pyogenes serotype M2 (strain MGAS10270): tig, Trigger factor (Q1JF14; by sequence model)
- Streptococcus pyogenes serotype M28 (strain MGAS6180): tig, Trigger factor (Q48RE9; by sequence model)
- Streptococcus pyogenes serotype M3 (strain ATCC BAA-595 / MGAS315): prsA1, Foldase protein PrsA 1 (P0DD42); prsA2, Foldase protein PrsA 2 (P0DD44); tig, Trigger factor (P0DF98; by sequence model)
- Streptococcus pyogenes serotype M3 (strain SSI-1): prsA1, Foldase protein PrsA 1 (P0DD43); prsA2, Foldase protein PrsA 2 (P0DD45); tig, Trigger factor (P0DF99; by sequence model)
- Streptococcus pyogenes serotype M4 (strain MGAS10750): tig, Trigger factor (Q1J4W9; by sequence model)
- Streptococcus pyogenes serotype M49 (strain NZ131): tig, Trigger factor (B5XIG1; by sequence model)
- Streptococcus pyogenes serotype M5 (strain Manfredo): tig, Trigger factor (A2RCL1; by sequence model)
- Streptococcus pyogenes serotype M6 (strain ATCC BAA-946 / MGAS10394): prsA2, Foldase protein PrsA 2 (Q5X9P6; by sequence model); tig, Trigger factor (Q5XA08; by sequence model); M6_Spy1377, Putative bifunctional phosphatase/peptidyl-prolyl cis-trans isomerase (Q5XAQ1; by similarity); prsA1, Foldase protein PrsA 1 (Q5XBH0; by sequence model)
- Streptococcus sanguinis (strain SK36): prsA, Foldase protein PrsA (A3CLY1; by sequence model); tig, Trigger factor (A3CQB4; by sequence model)
- Streptococcus suis (strain 05ZYH33): tig, Trigger factor (A4VT57; by sequence model)
- Streptococcus suis (strain 98HAH33): tig, Trigger factor (A4VZE3; by sequence model)
- Streptococcus thermophilus (strain ATCC BAA-250 / LMG 18311): tig, Trigger factor (Q5M6C2; by sequence model)
- Streptococcus thermophilus (strain ATCC BAA-491 / LMD-9): tig, Trigger factor (Q03MQ9; by sequence model)
- Streptococcus thermophilus (strain CNRZ 1066): tig, Trigger factor (Q5M1S9; by sequence model)
- Streptococcus uberis (strain ATCC BAA-854 / 0140J): tig, Trigger factor (B9DTJ5; by sequence model)
- Streptomyces anulatus (Streptomyces chrysomallus): fkbP, FK506-binding protein (P28725); cypB, Peptidyl-prolyl cis-trans isomerase B (P77949); ppiA, Peptidyl-prolyl cis-trans isomerase A (Q06118)
- Streptomyces avermitilis (strain ATCC 31267 / DSM 46492 / JCM 5070 / NBRC 14893 / NCIMB 12804 / NRRL 8165 / MA-4680): tig, Trigger factor (Q82CA7; by sequence model)
- Streptomyces coelicolor (strain ATCC BAA-471 / A3(2) / M145): tig, Trigger factor (Q9F314; by sequence model)
- Streptomyces griseus subsp. griseus (strain JCM 4626 / CBS 651.72 / NBRC 13350 / KCC S-0626 / ISP 5235): tig, Trigger factor (B1VXA5; by sequence model)
- Stutzerimonas stutzeri (strain A1501) (Pseudomonas stutzeri): tig, Trigger factor (A4VL77; by sequence model)
- Sulfurimonas denitrificans (strain ATCC 33889 / DSM 1251) (Thiomicrospira denitrificans (strain ATCC 33889 / DSM 1251)): tig, Trigger factor (Q30NX0; by sequence model)
- Sulfurovum sp. (strain NBC37-1): tig, Trigger factor (A6Q674; by sequence model)
- Sus scrofa (Pig): PPIA, Peptidyl-prolyl cis-trans isomerase A (P62936; by similarity)
- Symbiobacterium thermophilum (strain DSM 24528 / JCM 14929 / IAM 14863 / T): tig, Trigger factor (Q67SK1; by sequence model)
- Symphalangus syndactylus (Siamang) (Hylobates syndactylus): PPIA, Peptidyl-prolyl cis-trans isomerase A (Q0ZQK6; by similarity)
- Synechococcus elongatus (strain ATCC 33912 / PCC 7942 / FACHB-805) (Anacystis nidulans R2): rot, Peptidyl-prolyl cis-trans isomerase (P29820); tig, Trigger factor (Q935Z3; by sequence model)
- Synechococcus sp. (strain ATCC 27144 / PCC 6301 / SAUG 1402/1) (Anacystis nidulans): tig, Trigger factor (Q5N1P5; by sequence model)
- Synechococcus sp. (strain CC9311): tig, Trigger factor (Q0IE18; by sequence model)
- Synechococcus sp. (strain CC9605): tig, Trigger factor (Q3ANI7; by sequence model)
- Synechococcus sp. (strain CC9902): tig, Trigger factor (Q3B0U0; by sequence model)
- Synechococcus sp. (strain JA-2-3B'a(2-13)) (Cyanobacteria bacterium Yellowstone B-Prime): tig, Trigger factor (Q2JQ33; by sequence model)
- Synechococcus sp. (strain JA-3-3Ab) (Cyanobacteria bacterium Yellowstone A-Prime): tig, Trigger factor (Q2JV31; by sequence model)
- Synechococcus sp. (strain RCC307): tig, Trigger factor (A5GQ11; by sequence model)
- Synechococcus sp. (strain WH7803): tig, Trigger factor (A5GHT2; by sequence model)
- Synechocystis sp. (strain ATCC 27184 / PCC 6803 / Kazusa): sll0227, Probable peptidyl-prolyl cis-trans isomerase sll0227 (P72704); slr1251, Peptidyl-prolyl cis-trans isomerase slr1251 (P73789); sll0408, Putative thylakoid lumen peptidyl-prolyl cis-trans isomerase sll0408 (Q55118); tig, Trigger factor (Q55511)
- Syntrophobacter fumaroxidans (strain DSM 10017 / MPOB): tig, Trigger factor (A0LEF2; by sequence model)
- Syntrophomonas wolfei subsp. wolfei (strain DSM 2245B / Goettingen): tig, Trigger factor (Q0AWE9; by sequence model)
- Syntrophotalea carbinolica (strain DSM 2380 / NBRC 103641 / GraBd1) (Pelobacter carbinolicus): tig, Trigger factor (Q3A3X4; by sequence model)
- Syntrophus aciditrophicus (strain SB): tig, Trigger factor (Q2LTK6; by sequence model)
- Taeniopygia guttata (Zebra finch) (Poephila guttata): PIN4, Peptidyl-prolyl cis-trans isomerase NIMA-interacting 4 (B5KFL3)
- Teredinibacter turnerae (strain ATCC 39867 / T7901): tig, Trigger factor (C5BTI9; by sequence model)
- Thermoanaerobacter pseudethanolicus (strain ATCC 33223 / 39E) (Clostridium thermohydrosulfuricum): tig, Trigger factor (B0KBA5; by sequence model)
- Thermoanaerobacter sp. (strain X514): tig, Trigger factor (B0K534; by sequence model)
- Thermobifida fusca (strain YX): tig, Trigger factor (Q47MU1; by sequence model)
- Thermochaetoides thermophila (strain DSM 1495 / CBS 144.50 / DAOM 24625 / IMI 039719) (Chaetomium thermophilum): FPR4, FK506-binding protein 4 (G0SC91; by similarity)
- Thermodesulfovibrio yellowstonii (strain ATCC 51303 / DSM 11347 / YP87): tig, Trigger factor (B5YI37; by sequence model)
- Thermomicrobium roseum (strain ATCC 27502 / DSM 5159 / P-2): tig, Trigger factor (B9L1E4; by sequence model)
- Thermosynechococcus vestitus (strain NIES-2133 / IAM M-273 / BP-1): tig, Trigger factor (Q8DLI3; by sequence model)
- Thermotoga maritima (strain ATCC 43589 / DSM 3109 / JCM 10099 / NBRC 100826 / MSB8): tig, Trigger factor (Q9WZF8)
- Thermotoga neapolitana (strain ATCC 49049 / DSM 4359 / NBRC 107923 / NS-E): tig, Trigger factor (B9KAT4; by sequence model)
- Thermotoga petrophila (strain ATCC BAA-488 / DSM 13995 / JCM 10881 / RKU-1): tig, Trigger factor (A5IJ92; by sequence model)
- Thermotoga sp. (strain RQ2): tig, Trigger factor (B1L813; by sequence model)
- Thermus thermophilus (strain ATCC 27634 / DSM 579 / HB8): tig, Trigger factor (Q5SKM9; by sequence model)
- Thermus thermophilus (strain ATCC BAA-163 / DSM 7039 / HB27): tig, Trigger factor (Q72L16; by sequence model)
- Thioalkalivibrio sulfidiphilus (strain HL-EbGR7): tig, Trigger factor (B8GNT7; by sequence model)
- Thiobacillus denitrificans (strain ATCC 25259 / T1): surA, Chaperone SurA (Q3SGF9; by sequence model); tig, Trigger factor (Q3SI97; by sequence model)
- Tolumonas auensis (strain DSM 9187 / NBRC 110442 / TA 4): tig, Trigger factor (C4LDB2; by sequence model)
- Treponema denticola (strain ATCC 35405 / DSM 14222 / CIP 103919 / JCM 8153 / KCTC 15104): tig, Trigger factor (Q73M39; by sequence model)
- Treponema pallidum subsp. pallidum (strain SS14): tig, Trigger factor (B2S3A0; by sequence model)
- Trichlorobacter lovleyi (strain ATCC BAA-1151 / DSM 17278 / SZ) (Geobacter lovleyi): tig, Trigger factor (B3E1Z5; by sequence model)
- Trichodesmium erythraeum (strain IMS101): tig, Trigger factor (Q118P4; by sequence model)
- Trichophyton mentagrophytes (Arthroderma benhamiae): CPR2, Peptidyl-prolyl cis-trans isomerase B (O93826)
- Trichophyton mentagrophytes (strain ATCC MYA-4681 / CBS 112371) (Arthroderma benhamiae): ARB_01071, Probable peptidyl-prolyl cis-trans isomerase ARB_01071 (D4AY02; by similarity)
- Trichormus variabilis (strain ATCC 29413 / PCC 7937) (Anabaena variabilis): tig, Trigger factor (Q3M725; by sequence model)
- Triticum aestivum (Wheat): FKBP70, 70 kDa peptidyl-prolyl isomerase (Q43207)
- Trypanosoma cruzi: MIP, Macrophage infectivity potentiator (Q09734)
- Unspecified eudicot DB-1992: Peptidyl-prolyl cis-trans isomerase (P35627)
- Ureaplasma parvum serovar 3 (strain ATCC 27815 / 27 / NCTC 11736): tig, Trigger factor (B1AIY6; by sequence model)
- Ureaplasma parvum serovar 3 (strain ATCC 700970): tig, Trigger factor (Q9PQE4)
- Ureaplasma urealyticum serovar 10 (strain ATCC 33699 / Western): tig, Trigger factor (B5ZBF7; by sequence model)
- Uromyces fabae (Rust fungus): PIG28, Peptidyl-prolyl cis-trans isomerase (O00060)
- Variovorax paradoxus (strain S110): tig, Trigger factor (C5CJT3; by sequence model)
- Verminephrobacter eiseniae (strain EF01-2): tig, Trigger factor (A1WR16; by sequence model)
- Vesicomyosocius okutanii subsp. Calyptogena okutanii (strain HA): tig, Trigger factor (A5CXJ7; by sequence model)
- Vibrio atlanticus (strain LGP32) (Vibrio splendidus (strain Mel32)): tig, Trigger factor (B7VI01; by sequence model)
- Vibrio campbellii (strain ATCC BAA-1116): tig, Trigger factor (A7MV84; by sequence model)
- Vibrio cholerae serotype O1 (strain ATCC 39541 / Classical Ogawa 395 / O395): tig, Trigger factor (A5F6X1; by sequence model)
- Vibrio cholerae serotype O1 (strain M66-2): tig, Trigger factor (C3LNM7; by sequence model)
- Vibrio parahaemolyticus serotype O3:K6 (strain RIMD 2210633): tig, Trigger factor (Q87R81; by sequence model); surA, Chaperone SurA (Q87ST4; by sequence model)
- Vibrio vulnificus (strain CMCP6): surA, Chaperone SurA (Q8DED4; by sequence model); tig, Trigger factor (Q8DG25; by sequence model)
- Vibrio vulnificus (strain YJ016): tig, Trigger factor (Q7MMG8; by sequence model); surA, Chaperone SurA (Q7MP84; by sequence model)
- Vicia faba (Broad bean) (Faba vulgaris): FKBP12, Peptidyl-prolyl cis-trans isomerase FKBP12 (O04287); FKBP-type peptidyl-prolyl cis-trans isomerase, chloroplastic (P59724); FKBP15, FK506-binding protein 2 (Q41649); Peptidyl-prolyl cis-trans isomerase, chloroplastic (Q41651)
- Wolbachia pipientis subsp. Culex pipiens (strain wPip): tig, Trigger factor (B3CLB0; by sequence model)
- Wolbachia pipientis wMel: tig, Trigger factor (Q73I58; by sequence model)
- Wolbachia sp. subsp. Brugia malayi (strain TRS): tig, Trigger factor (Q5GS82; by sequence model)
- Wolinella succinogenes (strain ATCC 29543 / DSM 1740 / CCUG 13145 / JCM 31913 / LMG 7466 / NCTC 11488 / FDC 602W) (Vibrio succinogenes): tig, Trigger factor (Q7M7M4; by sequence model)
- Xanthobacter versatilis: tig, Trigger factor (A7ILC5; by sequence model)
- Xanthomonas campestris pv. campestris (strain 8004): surA, Chaperone SurA (Q4UR41; by sequence model); tig, Trigger factor (Q4URL3; by sequence model)
- Xanthomonas campestris pv. campestris (strain ATCC 33913 / DSM 3586 / NCPPB 528 / LMG 568 / P 25): tig, Trigger factor (Q8PBY7; by sequence model); surA, Chaperone SurA (Q8PCE1; by sequence model)
- Xanthomonas campestris pv. campestris (strain B100): tig, Trigger factor (B0RTF8; by sequence model)
- Xanthomonas citri pv. citri (strain 306): tig, Trigger factor (Q8PNI6; by sequence model); surA, Chaperone SurA (Q8PP23; by sequence model)
- Xanthomonas euvesicatoria pv. vesicatoria (strain 85-10) (Xanthomonas campestris pv. vesicatoria): tig, Trigger factor (Q3BWQ2; by sequence model); surA, Chaperone SurA (Q3BX80; by sequence model)
- Xanthomonas oryzae pv. oryzae (strain KACC10331 / KXO85): surA, Chaperone SurA (Q5GWC1; by sequence model); tig, Trigger factor (Q5H435; by sequence model)
- Xanthomonas oryzae pv. oryzae (strain MAFF 311018): surA, Chaperone SurA (Q2NZI6; by sequence model); tig, Trigger factor (Q2P6Z1; by sequence model)
- Xanthomonas oryzae pv. oryzae (strain PXO99A): tig, Trigger factor (B2SMI4; by sequence model)
- Xenopus laevis (African clawed frog): fkbp1a, Peptidyl-prolyl cis-trans isomerase FKBP1A (O42123)
- Xenopus tropicalis (Western clawed frog) (Silurana tropicalis): pin4, Peptidyl-prolyl cis-trans isomerase NIMA-interacting 4 (Q6P4K8)
- Xylella fastidiosa (strain 9a5c): tig, Trigger factor (Q9PE42); surA, Chaperone SurA (Q9PF40; by sequence model)
- Xylella fastidiosa (strain M12): tig, Trigger factor (B0U5N0; by sequence model)
- Xylella fastidiosa (strain M23): tig, Trigger factor (B2I8K2; by sequence model)
- Xylella fastidiosa (strain Temecula1 / ATCC 700964): surA, Chaperone SurA (Q87AJ0; by sequence model); tig, Trigger factor (Q87E52; by sequence model)
- Yarrowia lipolytica (strain CLIB 122 / E 150) (Yeast) (Candida lipolytica): FPR3, FK506-binding protein 3 (Q6C4C9); CPR2, Peptidyl-prolyl cis-trans isomerase B (Q6C4W6); RRD2, Serine/threonine-protein phosphatase 2A activator 2 (Q6C712); CPR6, Peptidyl-prolyl cis-trans isomerase D (Q6CBP4); FPR1, FK506-binding protein 1 (Q6CF41); RRD1, Serine/threonine-protein phosphatase 2A activator 1 (Q6CFX5); FPR2, FK506-binding protein 2 (Q6CGG3); CWC27, Peptidyl-prolyl isomerase CWC27 (Q6CGK4)
- Yersinia enterocolitica serotype O:8 / biotype 1B (strain NCTC 13174 / 8081): tig, Trigger factor (A1JNN4; by sequence model)
- Yersinia pestis (strain Pestoides F): tig, Trigger factor (A4TPE4; by sequence model)
- Yersinia pestis bv. Antiqua (strain Angola): tig, Trigger factor (A9QZQ4; by sequence model)
- Yersinia pestis bv. Antiqua (strain Antiqua): surA, Chaperone SurA (Q1C0H3; by sequence model); tig, Trigger factor (Q1C4K7; by sequence model)
- Yersinia pestis bv. Antiqua (strain Nepal516): tig, Trigger factor (Q1CL66; by sequence model); surA, Chaperone SurA (Q1CMT0; by sequence model)
- Yersinia pseudotuberculosis serotype I (strain IP32953): tig, Trigger factor (Q66DT5; by sequence model); surA, Chaperone SurA (Q66EQ7; by sequence model)
- Yersinia pseudotuberculosis serotype IB (strain PB1/+): tig, Trigger factor (B2K6V6; by sequence model)
- Yersinia pseudotuberculosis serotype O:1b (strain IP 31758): tig, Trigger factor (A7FLC5; by sequence model)
- Yersinia pseudotuberculosis serotype O:3 (strain YPIII): tig, Trigger factor (B1JHS2; by sequence model)
- Zymomonas mobilis subsp. mobilis (strain ATCC 31821 / ZM4 / CP4): tig, Trigger factor (Q5NNZ0; by sequence model)

Literature: PMID:3882150, PMID:6395866, PMID:2644542, PMID:2492638
